Relations of Homo sapiens SAMD13 in Comparative Toxicogenomics Database, through Pathway Commons
Pathway Commons computed the links between genes from records about chemicals. Many just mean that two genes share a chemical or a treatment in the cited papers.

SAMD13 has its expression controlled by NOG [PMID 27188386]; TGFB1 [PMID 30165855].
SAMD13 is affected by (+)-catechin [PMID 24763279]; 17beta-estradiol [PMID 30165855]; N(alpha)-methyl-L-tryptophan [PMID 31054353]; aflatoxin B1 [PMID 27153756]; avobenzone [PMID 31016361]; benzo[a]pyrene [PMID 27901495]; bisphenol A [PMID 31129395, 36232920]; butanal [PMID 26079696]; calcitriol [PMID 21592394]; carbamazepine [PMID 25979313]; cisplatin [PMID 27392435]; copper(II) sulfate [PMID 19549813]; dorsomorphin [PMID 27188386]; ethylparaben [PMID 37690743]; formaldehyde [PMID 23649840]; gold molecular entity [PMID 34973136]; mercury dibromide [PMID 26272509, 27188386]; methylmercury chloride [PMID 23458150, 27188386, 28001369]; p-chloromercuribenzoic acid [PMID 26272509, 27188386]; phenylmercury acetate [PMID 26272509, 27188386]; silicon dioxide [PMID 25895662, 34973136]; testosterone [PMID 21592394]; trichostatin A [PMID 24935251, 27188386]; valproic acid [PMID 23179753, 24935251, 25979313, 27188386, 28001369]; vorinostat [PMID 27188386].